Cct4 (MGI:MGI:104689)
GO-CAM causal activity model. Organism: Mus musculus.

Annotated activities:
- Cct4 acts causally upstream of or within binding of sperm to zona pellucida [PMID 21880732]
Other statements:
- Cct4 (located in cell body (part of sperm)) [PMID 21880732]
- Cct4 (located in centrosome) [GO_REF:0000008]
- Cct4 (part of chaperonin-containing T-complex) [PMID 7828721]
- Cct4 (part of zona pellucida receptor complex) [PMID 21880732]